MAN2B1: pathway-derived functional interactions
Reactome functional interaction network. Organism: Homo sapiens.

- MAN2B1 is functionally linked, without direction, to [same reaction] MAN1A1, MAN1C1.